RPS4A (SGD:S000003906)
GO-CAM causal activity model. Organism: Saccharomyces cerevisiae S288C.

Annotated activities:
- RPS4A acts in cytoplasmic translation [PMID 6814480]
- RPS4A has structural constituent of ribosome [PMID 6814480]
Other statements:
- RPS4A (located in cytoplasm) [PMID 11914276]
- RPS4A (part of 90S preribosome) [PMID 12150911]
- RPS4A (part of cytosolic small ribosomal subunit) [PMID 6814480]